Pathway figure: Gene expression changes for genes in the Toll-like receptor 4 (TLR4) Signaling Pathway
Paper: The trichloroethylene metabolite S-(1,2-dichlorovinyl)-l-cysteine inhibits lipopolysaccharide-induced inflammation transcriptomic pathways and cytokine secretion in a macrophage cell model. Sean M. Harris, et al. Toxicol In Vitro. ;84:105429-105429. PMC10353343, F4
Candidate Homo sapiens genes, from OCR of the figure and alias matching: IRF5, MYD88, CD14, IRAK1, MAL, TAB2, LBP, BTK, TRAF6, ECSIT, ELK1, TAB3, SRF, VCAM1, IL6

Caption: The Toll-like receptor 4 (TLR4) pathway was adapted using previously published sources (, ). Gene expression changes for DCVC+LPS vs. LPS-only treatments are shown for genes in the pathway. Most of the genes in the pathway were downregulated in DCVC+LPS co-treatments compared to LPS-only treatments.
